Pathway: ADP-L-glycero-beta-D-manno-heptose biosynthesis
Organism: Alkalilimnicola ehrlichii (strain ATCC BAA-1101 / DSM 17681 / MLHE-1)

Class: Nucleotide-sugar biosynthesis

Sub-pathway: ADP-L-glycero-beta-D-manno-heptose from D-glycero-beta-D-manno-heptose 7-phosphate
Step 1 of 4: Bifunctional protein HldE, gene hldE (Mlg_2810), UniProt Q0A4T7, EC 2.7.1.167, 2.7.7.70
  D-glycero-beta-D-manno-heptose 7-phosphate + ATP = D-glycero-beta-D-manno-heptose 1,7-bisphosphate + ADP + H(+) [RHEA:27473]
  D-glycero-beta-D-manno-heptose 1-phosphate + ATP + H(+) = ADP-D-glycero-beta-D-manno-heptose + diphosphate [RHEA:27465]
  Function: Catalyzes the phosphorylation of D-glycero-D-manno-heptose 7-phosphate at the C-1 position to selectively form D-glycero-beta-D-manno-heptose-1,7-bisphosphate.
  Function: Catalyzes the ADP transfer from ATP to D-glycero-beta-D-manno-heptose 1-phosphate, yielding ADP-D-glycero-beta-D-manno-heptose.
  Evidence for the pathway: by sequence model
Step 3 of 4: Bifunctional protein HldE, gene hldE (Mlg_2810), UniProt Q0A4T7, EC 2.7.1.167, 2.7.7.70
  D-glycero-beta-D-manno-heptose 7-phosphate + ATP = D-glycero-beta-D-manno-heptose 1,7-bisphosphate + ADP + H(+) [RHEA:27473]
  D-glycero-beta-D-manno-heptose 1-phosphate + ATP + H(+) = ADP-D-glycero-beta-D-manno-heptose + diphosphate [RHEA:27465]
  Function: Catalyzes the phosphorylation of D-glycero-D-manno-heptose 7-phosphate at the C-1 position to selectively form D-glycero-beta-D-manno-heptose-1,7-bisphosphate.
  Function: Catalyzes the ADP transfer from ATP to D-glycero-beta-D-manno-heptose 1-phosphate, yielding ADP-D-glycero-beta-D-manno-heptose.
  Evidence for the pathway: by sequence model
Step 4 of 4: ADP-L-glycero-D-manno-heptose-6-epimerase, gene hldD (Mlg_2809), UniProt Q0A4T8, EC 5.1.3.20
  ADP-D-glycero-beta-D-manno-heptose = ADP-L-glycero-beta-D-manno-heptose [RHEA:17577]
  Cofactors: NADP(+)
  Function: Catalyzes the interconversion between ADP-D-glycero-beta-D-manno-heptose and ADP-L-glycero-beta-D-manno-heptose via an epimerization at carbon 6 of the heptose.
  Evidence for the pathway: by sequence model
